Organism: Bacillus licheniformis DSM 13
Source: RegPrecise 3
Regulator type: RNA regulatory element
Size: 2 genes in 1 operons
Method: comparative genomics reconstruction; positions are relative to the first gene's start codon

Regulated operons:
- rplM-rpsI. Element: GTATGTATTTCAACC... at -105 (score 60.8). Genes: rplM (BLi00167): 50S ribosomal protein L13; rpsI (BLi00168): SSU ribosomal protein S9p (S16e).

Regulon: L13_leader regulon
Biological process: Ribosome biogenesis
Regulator family: RF00555
Regulog: L13_leader - Bacillales
